MNXR186461: reaction in the MetaNetX namespace

Reaction: RNA-3-prime-P-cyclase-L-lysine-guanylate + H(+) + 3-Prime-Phosphate-Terminated-RNAs = RNA-with-3-prime-pp-5-prime-G-cap + Protein-Histidines
Mass and charge balanced.
Compounds:
- RNA-3-prime-P-cyclase-L-lysine-guanylate (MNXM1101036; seedM:cpd36537), C16H19N8O8P*2, charge 0, SMILES [*][NH2+][C@@H](CC1=CN(P(=O)([O-])OC[C@H]2O[C@@H](N3C=NC4=C3N=C(N)NC4=O)[C@H](O)[C@@H]2O)C=N1)C([*])=O
- H(+) (MNXM1; mnx:PROTON), H, charge 1, SMILES [H+]
- 3-Prime-Phosphate-Terminated-RNAs (MNXM728801; seedM:cpd22056), C5H7O10P2*2, charge -3, SMILES [*]OP(=O)([O-])OC[C@H]1O[C@@H]([*])[C@H](O)[C@@H]1OP(=O)([O-])[O-]
- RNA-with-3-prime-pp-5-prime-G-cap (MNXM1101139; seedM:cpd37035), C15H19N5O17P3*2, charge -3, SMILES [*]OP(=O)([O-])OC[C@H]1O[C@@H]([*])[C@H](O)[C@@H]1OP(=O)([O-])OP(=O)([O-])OC[C@H]1O[C@@H](N2C=NC3=C2N=C(N)NC3=O)[C@H](O)[C@@H]1O
- Protein-Histidines (MNXM680853; seedM:cpd27934), C6H8N3O*2, charge 1, SMILES [*][NH2+][C@@H](CC1=CNC=N1)C([*])=O

The same reaction in each source database:
- ModelSEED rxn45717: H+ + 3-Prime-Phosphate-Terminated-RNAs + RNA-3-prime-P-cyclase-L-lysine-guanylate = Protein-Histidines + RNA-with-3-prime-pp-5-prime-G-cap
